NAD(+) biosynthesis in Borrelia garinii subsp. bavariensis (strain ATCC BAA-2496 / DSM 23469 / PBi) (Borreliella bavariensis)

Class: Cofactor biosynthesis

Sub-pathway: deamido-NAD(+) from nicotinate D-ribonucleotide
Step 1 of 1: Probable nicotinate-nucleotide adenylyltransferase, gene nadD (BG0806), UniProt Q65ZZ2, EC 2.7.7.18
  nicotinate beta-D-ribonucleotide + ATP + H(+) = deamido-NAD(+) + diphosphate [RHEA:22860]
  Function: Catalyzes the reversible adenylation of nicotinate mononucleotide (NaMN) to nicotinic acid adenine dinucleotide (NaAD).
  Evidence for the pathway: by sequence model
